Protein lipoylation via endogenous pathway in Pseudomonas putida (strain ATCC 700007 / DSM 6899 / JCM 31910 / BCRC 17059 / LMG 24140 / F1)

Class: Protein modification

Sub-pathway: protein N(6)-(lipoyl)lysine from octanoyl-[acyl-carrier-protein]
Step 1 of 2: Octanoyltransferase, gene lipB (Pput_4676), UniProt A5W9I6, EC 2.3.1.181
  octanoyl-[ACP] + L-lysyl-[protein] = N(6)-octanoyl-L-lysyl-[protein] + holo-[ACP] + H(+) [RHEA:17665]
  Location: Cytoplasm
  Evidence for the pathway: by sequence model
Step 2 of 2: Lipoyl synthase, gene lipA (Pput_4675), UniProt A5W9I5, EC 2.8.1.8
  [[Fe-S] cluster scaffold protein carrying a second [4Fe-4S](2+) cluster] + N(6)-octanoyl-L-lysyl-[protein] + 2 oxidized [2Fe-2S]-[ferredoxin] + 2 S-adenosyl-L-methionine + 4 H(+) = [[Fe-S] cluster scaffold protein] + N(6)-[(R)-dihydrolipoyl]-L-lysyl-[protein] + 4 Fe(3+) + 2 hydrogen sulfide + 2 5'-deoxyadenosine + 2 L-methionine + 2 reduced [2Fe-2S]-[ferredoxin] [RHEA:16585]
  Cofactors: [4Fe-4S] cluster
  Location: Cytoplasm
  Evidence for the pathway: by sequence model
